Minocycline
KEGG compound C07225

Properties:
- Formula: C23H27N3O7
- Exact mass: 457.1849
- Mol weight: 457.48

Classification:
- Lipids > PK  Polyketides > PK07 Linear tetracyclines

Comment:
- Same as: D05045

Cross-references:
- CAS: 10118-90-8
- PubChem: 9434
- ChEBI: 50694
- LIPIDMAPS: LMPK07000002
- KNApSAcK: C00018686
- PDB-CCD: MIY[PDBj]
- J-GLOBAL: J8.983D
